Eukaryotic Translation Termination

Organism: Homo sapiens
Source: Reactome R-HSA-72764; GO: translational termination (GO:0006415)

Part of: Translation

The arrival of any of the three stop codons (UAA, UAG and UGA) into the ribosomal A-site triggers the binding of a release factor (RF) to the ribosome and subsequent polypeptide chain release. In eukaryotes, the RF is composed of two proteins, eRF1 and eRF3. eRF1 is responsible for the hydrolysis of the peptidyl-tRNA, while eRF3 provides a GTP-dependent function. The ribosome releases the mRNA and dissociates into its two complex subunits, which can reassemble on another molecule to begin a new round of protein synthesis. It should be noted that at present, there is no factor identified in eukaryotes that would be the functional equivalent of the bacterial ribosome release (or recycling) factor, RRF, that catalyzes dissociation of the ribosome from the mRNA following release of the polypeptide
References, PMID: 15314182, 2684966

Steps in order:

Step 1: N6AMT1:TRMT112 transfers CH3 group from AdoMet to ETF1 dimer
Class 1 release factors such as eukaryotic peptide chain release factor subunit 1 (ETF1) direct the termination of peptide translation in response to the termination codons UAA, UAG and UGA. ETF1 needs to be complexed with ERF3 in its GTP-bound form to be efficiently post-translationally methylated. HemK methyltransferase family member 2 (N6AMT1) is a heterodimeric methyltransferase that catalyses N5-methylation of ETF1 on glutamine 185 (Q185), using S-adenosyl L-methionine (AdoMet) as the methyl donor (Figaro et al. 2008). N6AMT1 forms a complex with multifunctional methyltransferase subunit TRM112-like protein (TRMT112)
Equation: 2 SAM + ETF1 dimer:eRF3:GTP → Me-Q185-ETF1 dimer:eRF3:GTP + 2 SAH
Compartment: cytosol
Catalysed by: N6AMT1:TRMT112, protein-glutamine N-methyltransferase activity
Where:
  SAM = S-adenosyl-L-methionine zwitterion
  ETF1 dimer:eRF3:GTP = complex of eRF3:GTP, ETF1 dimer
  eRF3:GTP = complex of eRF3, GTP
  eRF3 = any of GSPT1, GSPT2
  ETF1 dimer = complex of 2 ETF1
  Me-Q185-ETF1 dimer:eRF3:GTP = complex of eRF3:GTP, Me-Q185-ETF1 dimer
  Me-Q185-ETF1 dimer = complex of 2 Me-Q185-ETF1
  Me-Q185-ETF1: with N5-methyl-L-glutamine at 185
  SAH = S-adenosyl-L-homocysteine zwitterion
  N6AMT1:TRMT112 = complex of TRMT112, HemK methyltransferase family member 2 (HEMK2)
References, PMID: 18539146
Leads to: step 2

Step 2: GTP bound eRF3:eRF1 complex binds the peptidyl tRNA:mRNA:80S Ribosome complex
Please note that this reaction was inferred from experiments performed using Saccharomyces cerevisiae.
Equation: elongating polypeptide chain + Me-Q185-ETF1 dimer:eRF3:GTP → Me-Q185-ETF1 dimer:eRF3:GTP:80S Ribosome:mRNA:peptidyl-tRNA
Compartment: cytosol
Where:
  elongating polypeptide chain = complex of peptidyl-tRNA with elongated peptide, messenger RNA, 80S ribosome
  80S ribosome = complex of 60S ribosomal complex, 40S ribosomal complex
  60S ribosomal complex = complex of RPL29, RPL10A, RPL38, RPL27, RPL23, 5S rRNA (V00589), RPL37, RPL8, RPL34, RPL7, 28S rRNA (M11167), 5.8S rRNA (J01866), RPL3,RPL3L, RPL12, RPL18A, RPL17, RPL14, RPL19, RPL31, RPL24, RPL10,RPL10L, RPL35A, RPL11, RPL9, RPL21, RPL7A, RPL36, RPL6, RPL27A(2-148), RPL32, RPLP1, RPL26,RPL26L1, RPL13A, RPL36A,RPL36AL, RPL23A, RPL5, RPL28, RPL40 (UBA52), RPL18, RPL35, RPL15, RPL37A, RPL4, RPL22,RPL22L1, RPL13, RPL30, RPL41, RPLP0, RPLP2, RPL39,RPL39L
  RPL3,RPL3L = any of RPL3, RPL3L
  RPL10,RPL10L = any of RPL10, RPL10L
  RPL26,RPL26L1 = any of RPL26, RPL26L1
  RPL36A,RPL36AL = any of RPL36A, RPL36AL
  RPL22,RPL22L1 = any of RPL22, RPL22L1
  RPL39,RPL39L = any of RPL39, RPL39L
  40S ribosomal complex = complex of RPS13, RPS14, RPS7, RPS3, RPS20, RPS29, RPS18, RPS26, RPS19, RPS8, RPS12, RPS27A(77-156), RPS15A, RPS21, RPS28, FAU, RPS24, RPS6, RPS25, RPS4X,RPS4Y1,RPS4Y2, RPS9, RPS23, RPS5, RPS17, RPS16, RPS3A, RPS27,RPS27L, 18S rRNA (X03205), RPS15, RPSA, RPS11, RPS10, RPS2(1-293)
  RPS4X,RPS4Y1,RPS4Y2 = any of RPS4X, RPS4Y1, RPS4Y2
  RPS27,RPS27L = any of RPS27, RPS27L
  Me-Q185-ETF1 dimer:eRF3:GTP:80S Ribosome:mRNA:peptidyl-tRNA = complex of elongating polypeptide chain, Me-Q185-ETF1 dimer:eRF3:GTP
References, PMID: 7990965, 9712840
Follows, from another pathway: Translocation of ribosome by 3 bases in the 3' direction (in Peptide chain elongation)
Leads to: step 3

Step 3: GTP Hydrolysis by eRF3 bound to the eRF1:mRNA:polypeptide:80S Ribosome complex
Please note that this reaction was inferred from experiments performed using Saccharomyces cerevisiae.
Equation: Me-Q185-ETF1 dimer:eRF3:GTP:80S Ribosome:mRNA:peptidyl-tRNA + H2O → Pi + Me-Q185-ETF1 dimer:eRF3:GDP:80S Ribosome:mRNA:peptidyl-tRNA Complex
Compartment: cytosol
Where:
  Me-Q185-ETF1 dimer:eRF3:GDP:80S Ribosome:mRNA:peptidyl-tRNA Complex = complex of Me-Q185-ETF1 dimer:eRF3:GDP, elongating polypeptide chain
  Me-Q185-ETF1 dimer:eRF3:GDP = complex of Me-Q185-ETF1 dimer, eRF3:GDP
  eRF3:GDP = complex of eRF3, GDP
References, PMID: 10358005
Leads to: step 4

Step 4: Polypeptide release from the eRF3-GDP:eRF1:mRNA:80S Ribosome complex
Please note that this reaction was inferred from experiments performed using Saccharomyces cerevisiae.
Equation: Me-Q185-ETF1 dimer:eRF3:GDP:80S Ribosome:mRNA:peptidyl-tRNA Complex → NAc-Ser:protein + Me-Q185-ETF1 dimer:eRF3:GDP:80S Ribosome:mRNA:tRNA Complex
Compartment: cytosol
Where:
  NAc-Ser:protein = complex of protein, NAc-Ser residue
  NAc-Ser residue = N-terminal N-acetyl-L-serine residue
  Me-Q185-ETF1 dimer:eRF3:GDP:80S Ribosome:mRNA:tRNA Complex = complex of messenger RNA, Me-Q185-ETF1 dimer:eRF3:GDP, 80S ribosome, transfer RNA
References, PMID: 10358005
Leads to: step 5

Step 5: APEH hydrolyses NAc-Ser-protein
Protein acetylation, which can occur during or after polypeptide chain biosynthesis, helps protect the intracellular proteins from proteolysis. Acylamino-acid-releasing enzyme (APEH) is a cytosolic enzyme able to catalyse the preferential hydrolysis of terminal acetylated amino acids from small acetylated peptides. APEH prefers substrates with acetylated methionine, alanine and serine residues. Hydrolysis produces an acetylated amino acid and a N-terminus protein (Jones et al. 1991). APEH expression is reduced in renal cell carcinoma therefore may represent a tumor suppressor gene, whose loss contributes to the development of renal cell carcinoma (Erlandsson et al. 1991). The hydrolysis of an acetylated serine residue (NAc-Ser-protein) is shown here.
Equation: NAc-Ser:protein + H2O → protein + NAc-Ser residue
Compartment: cytosol
Catalysed by: APEH, serine-type endopeptidase activity (EC 3.4.21.-)
References, PMID: 1861871, 2006156

Members (98): APEH, ETF1, FAU, GSPT1, GSPT2, HEMK2, J01866, M11167, RPL10, RPL10A, RPL10L, RPL11, RPL12, RPL13, RPL13A, RPL14, RPL15, RPL17, RPL18, RPL18A, RPL19, RPL21, RPL22, RPL22L1, RPL23, RPL23A, RPL24, RPL26, RPL26L1, RPL27, RPL27A, RPL28, RPL29, RPL3, RPL30, RPL31, RPL32, RPL34, RPL35, RPL35A, RPL36, RPL36A, RPL36AL, RPL37, RPL37A, RPL38, RPL39, RPL39L, RPL3L, RPL4, RPL41, RPL5, RPL6, RPL7, RPL7A, RPL8, RPL9, RPLP0, RPLP1, RPLP2, RPS10, RPS11, RPS12, RPS13, RPS14, RPS15, RPS15A, RPS16, RPS17, RPS18, RPS19, RPS2, RPS20, RPS21, RPS23, RPS24, RPS25, RPS26, RPS27, RPS27A, RPS27L, RPS28, RPS29, RPS3, RPS3A, RPS4X, RPS4Y1, RPS4Y2, RPS5, RPS6, RPS7, RPS8, RPS9, RPSA, TRMT112, UBA52, V00589, X03205